An enzyme

[Reaction]
  UDP-N-acetyl-alpha-D-glucosaminuronate = UDP-N-acetyl-alpha-D-xylosamine + CO2

[Reactions in KEGG]
  UDP-N-acetyl-2-amino-2-deoxy-D-glucuronate <=> UDP-N-acetyl-alpha-D-xylosamine + CO2 (R13350)

[Substrates]
  UDP-N-acetyl-alpha-D-glucosaminuronate

[Products]
  UDP-N-acetyl-alpha-D-xylosamine; CO2

[Pathways]
  O-Antigen nucleotide sugar biosynthesis (map00541)
  Metabolic pathways (map01100)

This enzyme is UDP-N-acetyl-alpha-D-glucosaminuronate decarboxylase.
EC 4.1.1.128
Class: Lyases > Carbon-carbon lyases > Carboxy-lyases
Systematic name: UDP-N-acetyl-alpha-D-glucosaminuronate carboxy-lyase
Also called: UXNAcS; DP-XylNAc synthase

[Comment]
  The enzyme has been described from pathogenic Bacillus species, including Bacillus anthracis, Bacillus thuringiensis, and Bacillus cereus. The enzyme requires an NAD cofactor, and the reaction proceeds via a 4-dehydro intermediate, resulting in reduction of NAD+ to NADH (cf. EC 1.1.1.305, UDP-glucuronic acid dehydrogenase (UDP-4-keto-hexauronic acid decarboxylating)). However, NADH is not released from the enzyme and is recycled back to NAD+ at the completion of the reaction cycle. The product is incorporated into an extracellular polysaccharide known as pzX.

[Orthologs]
  UDP-N-acetyl-alpha-D-glucosaminuronate decarboxylase (wcaG, K27853)

[History]
  EC 4.1.1.128 created 2024

[References]
  Gu X et al. Biosynthesis of a new UDP-sugar, UDP-2-acetamido-2-deoxyxylose, in the human pathogen Bacillus cereus subspecies cytotoxis NVH 391-98. J Biol Chem 285:24825-33 (2010) PMID:20529859
  Li Z et al. Discovery of a Unique Extracellular Polysaccharide in Members of the Pathogenic Bacillus That Can Co-form with Spores. J Biol Chem 291:19051-67 (2016) PMID:27402849
